Ortholog: somatic embryogenesis receptor kinase 1
KEGG ortholog K13418
Symbol: SERK1
EC: 2.7.10.1, 2.7.11.1

[Functional classification]
  KEGG Orthology (KO) > Brite Hierarchies > Protein families: metabolism > Protein kinases
  Enzymes > 2. Transferases > 2.7  Transferring phosphorus-containing groups > 2.7.10  Protein-tyrosine kinases > 2.7.10.1  receptor protein-tyrosine kinase
  Enzymes > 2. Transferases > 2.7  Transferring phosphorus-containing groups > 2.7.11  Protein-serine/threonine kinases > 2.7.11.1  non-specific serine/threonine protein kinase
  Protein kinases > Serine/threonine kinases: TKL group > IRAK family

[Genes in model organisms]
  Arabidopsis thaliana (thale cress): SERK2, SERK1
  Oryza sativa japonica (Japanese rice): 4336035, 4340544, BAK1

[References]
  Hu H et al. Rice SERK1 gene positively regulates somatic embryogenesis of cultured cell and host defense response against fungal infection. Planta 222:107-17 (2005) doi:10.1007/s00425-005-1534-4
  Zipfel C. Pattern-recognition receptors in plant innate immunity. Curr Opin Immunol 20:10-6 (2008) doi:10.1016/j.coi.2007.11.003
